Caption: Strategies to increase flux of non-natural analogs into glycosylation pathways. (a) ManNAc has no effective transport mechanism through the plasma membrane, a problem compounded by non-natural variants such as ManNLev; (b) 30–75 mM of these analogs are required to maximize flux into the sialic acid pathway and presentation of non-natural sialosides such as Sia5Lev on the cell surface (c). (d) ManNPhAc is used much more efficiently, presumably because of the hydrophobic phenyl ring that facilitates membrane diffusion, as strategy that is extended in the use of SCFA-derivatized ‘pro-drugs’ (e) that have ester-linked acetate, propionate, or n-butyrate groups that increase cellular uptake by three or more orders of magnitude. (f) The SCFA groups are removed by nonspecific esterases upon uptake by a cell (g) and (at least in the case of n-butyrate), support HDACi activity (h) while the core sugar is freed to impinge upon glycosylation pathways. (i) Thus, acylated analogs support very high levels of flux into the sialic acid pathway, with intracellular levels of sialic acid increasing from the low micromolar to as high as millimolar levels. The downstream effects of increased flux on glycosylation are not always clearcut; for example the impact of ‘high-flux’ analogs such as 1,3,4-O-Bu3ManNAc on global patterns of glycosylation can be relatively minor for natural core sugars (such as ManNAc), which can be explained by constriction points that prevent highly elevated levels of intracellular sialic acid from being reflected on the cell surface such as (j) limited CTP supplies for creating CMP-sialic acids and (k) lack of sialyltransferases or acceptor sites needed for the ultimate installation of sialic acid on the cell surface. Conversely, acylation is critical for increasing the replacement of natural sialosides with non-natural variants (e.g. ManNLev) that have reduced metabolic processing.
Paper: Hexosamine analogs: from metabolic glycoengineering to drug discovery. Zhiyun Wang, et al. Curr Opin Chem Biol. ;13(5-6):565-572. PMC3038843, F3
Pathway figure: Strategies to increase flux of non-natural analogs into glycosylation pathways
